ipatasertib
Homo sapiens, Comparative Toxicogenomics Database, MeSH C583616

Ipatasertib results in decreased phosphorylation of protein:
- AKT1 (PMID 31445927)

Ipatasertib affects the susceptibility to protein:
- FAS (PMID 31445927)

Ipatasertib results in increased susceptibility to protein:
- TNF (PMID 31445927)

Effects on cell and tissue processes:
- [ipatasertib affects the susceptibility to FAS protein] which affects cellular metabolic process, in Hep G2 Cells (PMID 31445927)
- [ipatasertib results in increased susceptibility to TNF protein] which results in decreased cellular metabolic process, in Hep G2 Cells (PMID 31445927)
